simocyclinone biosynthetic gene cluster from Streptomyces antibioticus (MIBiG BGC0000835)

Organism: Streptomyces antibioticus (NCBI taxon 1890)
Biosynthetic class: PKS
Locus: AF321122.1
Annotation: completeness unknown, quality questionable, entry retired (Duplicate of BGC0000270).

Compounds
simocyclinone: C47H44ClNO17, 929.2298 Da; SMILES C[C@@H]1[C@@H]([C@@H](C[C@@H](O1)C2=C(C3=C(C=C2)C(=O)C45C(C3O)(O4)C(CC6(C5(C(=O)C=C(C6)C)O)O)O)O)OC(=O)/C=C/C=C/C=C/C=C/C(=O)NC7=C(C8=C(C(=C(C=C8)O)Cl)OC7=O)C)OC(=O)C; bioactivity: antibacterial, cytotoxic; database ids pubchem:46230267

Genes, in cluster order
simK (AAG34182.1; 236 aa, + strand): SimK. predicted role: biosynthetic; domains novK
simL (AAG34183.1; 519 aa, + strand): SimL. predicted role: biosynthetic, additional; domain order AMP-binding
simH (AAG34184.1; 997 aa, + strand): SimH. predicted role: biosynthetic; domain order Cglyc - AMP-binding - PCP
simI (AAG34185.1; 416 aa, + strand): SimI. predicted role: biosynthetic; domains p450, novI
simY (AAG34186.1; 70 aa, + strand): SimY. predicted role: biosynthetic, additional
simJ1 (AAG34187.1; 273 aa, + strand): SimJ1. predicted role: biosynthetic; domain order PKS_KR
sim1 (AAG34188.1; 251 aa, + strand): Sim1. predicted role: regulatory
simJ2 (AAG34189.1; 246 aa, + strand): SimJ2. predicted role: biosynthetic, additional; domain order PKS_KR

References: PMID 12115055

See also: BGC0000270